IFLTD1: innate immunity interactions
Curated in InnateDB. Organism: Homo sapiens.

- APP interacts with IFLTD1 (physical association). protein array, PMID 21832049